A compound

## Properties
  Formula: C12H9ClO3S
  Exact mass: 267.9961
  Mol weight: 268.7161

## Classification
  Pesticides > Obsolete pesticides > Insecticides > Acaricides

The compound described above: Fenson
KEGG compound C19030

## Cross-references
  CAS: 80-38-6
  PubChem: 124489702
  ChEBI: 82160
